Organism: Homo sapiens
Source: miRTarBase
Content: experimentally tested microRNA to target interactions; genes are those of the organism named

Repressed targets with strong evidence (7):
- PAK1 (p21 (RAC1) activated kinase 1): Luciferase reporter assay, Western blotting, Flow cytometry (site 3’-UUC AUG GAU AUG AGG GUG GUUUA-5’); PMID 35066776
- MALAT1 (metastasis associated lung adenocarcinoma transcript 1): Luciferase reporter assay, Western blotting, Immunohistochemistry (IHC), RNA-seq, qRT-PCR, Flow cytometry; PMID 32393784
- HIF1A (hypoxia inducible factor 1 subunit alpha): Western blot, Immunohistochemistry; PMID 26718330
- IRAK2 (interleukin 1 receptor associated kinase 2): Immunofluorescence, Immunohistochemistry (IHC), Luciferase reporter assay, qRT-PCR, Western blotting (site UCUCAUGUUUGAUUCUGCUGCUA); PMID 32706167
- SMAD3 (SMAD family member 3): Luciferase reporter assay, Western blotting, Immunoprecipitaion (IP), qRT-PCR; PMID 33363213
- LINC02476 (long independently transcribed non-coding RNA 2476): Luciferase reporter assay, Western blotting, qRT-PCR; PMID 32280244
- SNAI2 (snail family transcriptional repressor 2): Luciferase reporter assay, qRT-PCR, Western blot; PMID 26700673

Weak evidence from HITS-CLIP, PMID 19536157 (8):
- GANAB (glucosidase II alpha subunit)
- TMTC1 (transmembrane O-mannosyltransferase targeting cadherins 1)
- NPAS1 (neuronal PAS domain protein 1)
- RPL10A (ribosomal protein L10a)
- KNSTRN (kinetochore localized astrin (SPAG5) binding protein)
- PPP1CB (protein phosphatase 1 catalytic subunit beta)
- TADA3 (transcriptional adaptor 3)
- NFASC (neurofascin)

Weak evidence from HITS-CLIP, PMID 23313552 (4):
- PIAS2 (protein inhibitor of activated STAT 2)
- SERINC3 (serine incorporator 3)
- SNX2 (sorting nexin 2)
- TK1 (thymidine kinase 1)

Weak evidence from HITS-CLIP, PMID 23824327 (14):
ARL4C, CAPRIN1, CEP135, DUSP18, ELP2, MFSD6, POTED, POU2F1, SLC30A1, SLC30A3, SLC30A4, TRA2B, ZDHHC23, ZNF518B

Weak evidence from HITS-CLIP, PMID 24906430 (2):
NKTR, PIWIL2

Weak evidence from HITS-CLIP, PMID 27418678 (1):
AAK1

Weak evidence from PAR-CLIP, PMID 20371350 (5):
GRPEL2 ANP32E PRRC2B DIPK1A THYN1

Weak evidence from PAR-CLIP, PMID 21572407 (13):
SERP1, TSPAN3, CDC27, SNX5, PITPNC1, CYP2U1, NWD1, OPHN1, MSI2, SHISA9, BUB1, HSP90AA1, FOXN2

Weak evidence from PAR-CLIP, PMID 22012620 (13):
- ABCG2 (ATP binding cassette subfamily G member 2 (JR blood group))
- ADARB2 (adenosine deaminase RNA specific B2 (inactive))
- AREL1 (apoptosis resistant E3 ubiquitin protein ligase 1)
- ARHGAP42 (Rho GTPase activating protein 42)
- COG5 (component of oligomeric golgi complex 5)
- FBLN2 (fibulin 2)
- GABRB3 (gamma-aminobutyric acid type A receptor subunit beta3)
- HLA-DOB (major histocompatibility complex, class II, DO beta)
- PLEKHM2 (pleckstrin homology and RUN domain containing M2)
- SKIDA1 (SKI/DACH domain containing 1)
- TBC1D22B (TBC1 domain family member 22B)
- TMEM200C (transmembrane protein 200C)
- TMX3 (thioredoxin related transmembrane protein 3)

Weak evidence from PAR-CLIP, PMID 22100165 (4):
EVX2 BACH1 NETO1 TRIOBP

Weak evidence from PAR-CLIP, PMID 22291592 (4):
- FOXP1 (forkhead box P1)
- IRF4 (interferon regulatory factor 4)
- SHISAL1 (shisa like 1)
- DPP6 (dipeptidyl peptidase like 6)

Weak evidence from PAR-CLIP, PMID 23446348 (4):
- PSMA2 (proteasome 20S subunit alpha 2)
- EIF1AX (eukaryotic translation initiation factor 1A X-linked)
- CEP76 (centrosomal protein 76)
- ZNF354B (zinc finger protein 354B)

Weak evidence from PAR-CLIP, PMID 23592263 (13):
- ANKEF1 (ankyrin repeat and EF-hand domain containing 1)
- BUB3 (BUB3 mitotic checkpoint protein)
- EFNA3 (ephrin A3)
- KPNA2 (karyopherin subunit alpha 2)
- KRT10 (keratin 10)
- LINC00598 (long independently transcribed non-coding RNA 598)
- MAPK8 (mitogen-activated protein kinase 8)
- MDFIC (MyoD family inhibitor domain containing)
- NKAPD1 (NKAP domain containing 1)
- SEC62 (SEC62 preprotein translocation factor)
- TTC39C (tetratricopeptide repeat domain 39C)
- UBE2N (ubiquitin conjugating enzyme E2 N)
- ZNF398 (zinc finger protein 398)

Weak evidence from PAR-CLIP, PMID 23708386 (2):
SLC1A2 CHST12

Weak evidence from PAR-CLIP, PMID 24398324 (4):
CHD4, BLTP1, USP53, TMPPE

Weak evidence from PAR-CLIP, PMID 26701625 (4):
MLF2, FOXK1, IFFO2, TRIR

Weak evidence from PAR-CLIP, PMID 27292025 (4):
FDX1, MAMLD1, RNF11, SLC28A1

microRNA: hsa-miR-497-3p
